Cadmium (part 2 of 30)
Mus musculus, Comparative Toxicogenomics Database, MeSH D002104

- [Cadmium Chloride results in increased abundance of Cadmium] which results in increased expression of ADM mRNA (PMID 37325564)
- [Cadmium Chloride results in increased abundance of Cadmium] which affects the expression of ADNP mRNA (PMID 28111341)
- [Cadmium Chloride results in increased abundance of Cadmium] which results in decreased expression of ADO mRNA (PMID 37236586)
- [Cadmium Chloride results in increased abundance of Cadmium] which results in increased expression of ADORA2A mRNA (PMID 37236586)
- [Cadmium Chloride results in increased abundance of Cadmium] which results in decreased expression of ADPGK mRNA (PMID 37236586)
- [Cadmium Chloride results in increased abundance of Cadmium] which results in decreased expression of ADPRS mRNA (PMID 37236586)
- [Cadmium Chloride results in increased abundance of Cadmium] which affects the expression of ADRA1A mRNA (PMID 37236586)
- [Cadmium Chloride results in increased abundance of Cadmium] which results in increased expression of ADRA1B mRNA (PMID 37236586)
- [Cadmium Chloride results in increased abundance of Cadmium] which results in decreased expression of ADRA2A mRNA (PMID 37236586)
- [Cadmium Chloride results in increased abundance of Cadmium] which affects the expression of ADRA2B mRNA (PMID 37236586)
- [Cadmium Chloride results in increased abundance of Cadmium] which results in increased expression of ADRA2B mRNA (PMID 37236586)
- [Cadmium Chloride results in increased abundance of Cadmium] which results in increased expression of ADRB2 mRNA (PMID 38382403)
- [Cadmium Chloride results in increased abundance of Cadmium] which results in increased expression of ADRB3 mRNA (PMID 38382403)
- [Cadmium Chloride results in increased abundance of Cadmium] which results in decreased expression of ADSS1 mRNA (PMID 37236586)
- [Cadmium Chloride results in increased abundance of Cadmium] which results in decreased expression of AEBP2 mRNA (PMID 37236586)
- [Cadmium Chloride results in increased abundance of Cadmium] which results in decreased expression of AEN mRNA (PMID 37236586)
- [Cadmium Chloride results in increased abundance of Cadmium] which results in decreased expression of AFF4 mRNA (PMID 37236586)
- [Cadmium Chloride results in increased abundance of Cadmium] which results in increased expression of AFG1L mRNA (PMID 37236586)
- [Cadmium Chloride results in increased abundance of Cadmium] which results in decreased expression of AFG2A mRNA (PMID 37236586)
- [Carbon Tetrachloride co-treated with Cadmium] results in increased expression of AFP protein (PMID 33866181)
- [Cadmium Chloride results in increased abundance of Cadmium] which results in increased expression of AGAP3 mRNA (PMID 37236586)
- [Cadmium Chloride results in increased abundance of Cadmium] which affects the expression of AGBL3 mRNA (PMID 37236586)
- [Cadmium Chloride results in increased abundance of Cadmium] which results in decreased expression of AGFG1 mRNA (PMID 37236586)
- [Cadmium Chloride results in increased abundance of Cadmium] which results in decreased expression of AGFG2 mRNA (PMID 37236586)
- [Cadmium Chloride results in increased abundance of Cadmium] which results in increased expression of AGL mRNA (PMID 37236586)
- [Cadmium Chloride results in increased abundance of Cadmium] which results in increased expression of AGMAT mRNA (PMID 37236586)
- [Cadmium Chloride results in increased abundance of Cadmium] which results in decreased expression of AGO4 mRNA (PMID 37325564)
- [Cadmium Chloride results in increased abundance of Cadmium] which results in decreased expression of AGPAT2 mRNA (PMID 37236586)
- [Cadmium Chloride results in increased abundance of Cadmium] which results in increased expression of AGRN mRNA (PMID 37236586)
- [Cadmium Chloride results in increased abundance of Cadmium] which results in increased expression of AGT mRNA (PMID 37325564)
- [Cadmium Chloride results in increased abundance of Cadmium] which results in increased expression of AGTPBP1 mRNA (PMID 28111341)
- [Cadmium Chloride results in increased abundance of Cadmium] which results in decreased expression of AHCTF1 mRNA (PMID 37236586)
- [Cadmium Chloride results in increased abundance of Cadmium] which results in decreased expression of AHCYL mRNA (PMID 37236586)
- [Cadmium Chloride results in increased abundance of Cadmium] which results in decreased expression of AHNAK mRNA (PMID 37236586, 37325564)
- [Cadmium co-treated with 6-formylindolo(3,2-b)carbazole] results in increased expression of AHR mRNA (PMID 29808276)
- Cadmium promotes the reaction [[AHR protein binds to GALNT3 promoter] which results in increased expression of GALNT3 mRNA] (PMID 24614234)
- Cadmium results in increased localization of and results in increased activity of AHR protein (PMID 24614234)
- [Cadmium Chloride results in increased abundance of Cadmium] which affects the expression of AHSA2 mRNA (PMID 28111341)
- Rosmarinic Acid inhibits the reaction [Cadmium affects the localization of AIFM1 protein] (PMID 23548128)
- [Cadmium Chloride results in increased abundance of Cadmium] which results in decreased expression of AIFM2 mRNA (PMID 37236586)
- [Cadmium Chloride results in increased abundance of Cadmium] which results in decreased expression of AIFM3 mRNA (PMID 37325564)
- [Cadmium Chloride results in increased abundance of Cadmium] which results in increased expression of AIG1 mRNA (PMID 37236586)
- AIM2 protein affects the reaction [Cadmium results in increased cleavage of CASP1 protein] (PMID 38944328)
- AIM2 protein affects the reaction [Cadmium results in increased cleavage of GSDMD protein] (PMID 38944328)
- AIM2 protein affects the reaction [Cadmium results in increased expression of H2AX protein] (PMID 38944328)
- AIM2 protein affects the reaction [Cadmium results in increased expression of IL1B protein] (PMID 38944328)
- [Cadmium Chloride results in increased abundance of Cadmium] which results in increased expression of AIM2 mRNA (PMID 35870590)
- [Cadmium Chloride results in increased abundance of Cadmium] which results in increased expression of AIM2 protein (PMID 35870590)
- Melatonin inhibits the reaction [Cadmium results in increased expression of AIM2 protein] (PMID 38944328)
- [Cadmium Chloride results in increased abundance of Cadmium] which results in decreased expression of AIMP1 mRNA (PMID 37236586)
- [Cadmium Chloride results in increased abundance of Cadmium] which results in increased expression of AIP mRNA (PMID 28111341)
- [Cadmium Chloride results in increased abundance of Cadmium] which results in decreased expression of AIRN mRNA (PMID 37325564)
- [Cadmium Chloride results in increased abundance of Cadmium] which results in increased expression of AJUBA mRNA (PMID 37236586)
- [Cadmium Chloride results in increased abundance of Cadmium] which results in increased expression of AK2 mRNA (PMID 37236586)
- [Cadmium Chloride results in increased abundance of Cadmium] which results in increased expression of AK3 mRNA (PMID 37236586)
- [Cadmium Chloride results in increased abundance of Cadmium] which results in increased expression of AK4 mRNA (PMID 37236586)
- [Cadmium Chloride results in increased abundance of Cadmium] which results in decreased expression of AK7 mRNA (PMID 37325564)
- [Cadmium Chloride results in increased abundance of Cadmium] which results in decreased expression of AKAP11 mRNA (PMID 37236586)
- [Cadmium Chloride results in increased abundance of Cadmium] which results in decreased expression of AKAP7 mRNA (PMID 37236586)
- [Cadmium Chloride results in increased abundance of Cadmium] which results in decreased expression of AKAP8L mRNA (PMID 37325564)
- [Cadmium Chloride results in increased abundance of Cadmium] which results in decreased expression of AKIP1 mRNA (PMID 37236586)
- [Cadmium Chloride results in increased abundance of Cadmium] which results in decreased expression of AKIRIN1 mRNA (PMID 37236586)
- [Cadmium Chloride results in increased abundance of Cadmium] which results in increased expression of AKNA mRNA (PMID 28111341)
- [Cadmium Chloride results in increased abundance of Cadmium] which results in increased expression of AKR1A1 mRNA (PMID 37236586)
- [Cadmium Chloride results in increased abundance of Cadmium] which results in increased expression of AKR1B7 mRNA (PMID 28111341)
- [Cadmium Chloride results in increased abundance of Cadmium] which results in increased expression of AKR1C12 mRNA (PMID 37236586)
- [Cadmium Chloride results in increased abundance of Cadmium] which results in increased expression of AKR1C13 mRNA (PMID 37236586)
- [Cadmium Chloride results in increased abundance of Cadmium] which results in increased expression of AKR1C14 mRNA (PMID 37236586)
- [Cadmium Chloride results in increased abundance of Cadmium] which results in increased expression of AKR1C19 mRNA (PMID 37236586)
- [Cadmium Chloride results in increased abundance of Cadmium] which results in increased expression of AKR1C6 mRNA (PMID 37236586)
- [Cadmium Chloride results in increased abundance of Cadmium] which results in increased expression of AKR7A5 mRNA (PMID 37236586)
- 1,2-bis(2-aminophenoxy)ethane N,N,N',N'-tetraacetic acid acetoxymethyl ester inhibits the reaction [Cadmium results in increased phosphorylation of AKT1 protein] (PMID 26248512)
- 2-(4-morpholinyl)-8-phenyl-4H-1-benzopyran-4-one inhibits the reaction [Cadmium results in increased phosphorylation of AKT1 protein] (PMID 24449419)
- Acetylcysteine inhibits the reaction [Cadmium results in increased phosphorylation of AKT1 protein] (PMID 24449419)
- AKT1 protein inhibits the reaction [Cadmium affects the localization of TFE3 protein] (PMID 30324847)
- AKT1 protein inhibits the reaction [Cadmium results in decreased phosphorylation of TFE3 protein] (PMID 30324847)
- benzyloxycarbonylleucyl-leucyl-leucine aldehyde inhibits the reaction [Cadmium results in increased phosphorylation of AKT1 protein] (PMID 24449419)
- Buthionine Sulfoximine promotes the reaction [Cadmium results in increased phosphorylation of AKT1 protein] (PMID 24449419)
- [Cadmium Chloride results in increased abundance of Cadmium] which results in decreased expression of AKT1 mRNA (PMID 33259630)
- Tacrolimus inhibits the reaction [Cadmium results in decreased phosphorylation of AKT1 protein] (PMID 30324847)
- [Cadmium Chloride results in increased abundance of Cadmium] which results in decreased expression of AKT1S1 mRNA (PMID 37236586)
- [Cadmium Chloride results in increased abundance of Cadmium] which results in increased expression of AKT2 mRNA (PMID 37236586)
- [Cadmium Chloride results in increased abundance of Cadmium] which affects the expression of AKTIP mRNA (PMID 28111341)
- [Cadmium Chloride results in increased abundance of Cadmium] which results in decreased expression of AKTIP mRNA (PMID 37325564)
- [Cadmium Chloride results in increased abundance of Cadmium] which results in increased expression of AKTIP mRNA (PMID 37236586)
- [Cadmium Chloride results in increased abundance of Cadmium] which results in increased expression of ALAD mRNA (PMID 28111341, 37236586)
- [Cadmium co-treated with Sucrose] affects the activity of ALAD protein (PMID 15454309)
- ALB protein inhibits the reaction [Cadmium results in increased phosphorylation of and results in decreased activity of DLD protein] (PMID 27289041)
- [Cadmium co-treated with Arsenic co-treated with Mercury co-treated with Diclofenac co-treated with flumequine] results in decreased expression of ALB protein (PMID 38945390)
- [MIOX protein results in increased susceptibility to Cadmium] which results in increased expression of ALB protein (PMID 35100813)
- [Cadmium Chloride results in increased abundance of Cadmium] which results in increased expression of ALBFM1 mRNA (PMID 37236586)
- Cadmium promotes the reaction [ATG5 protein affects the expression of ALDH1A1 protein] (PMID 37506864)
- WT1 protein inhibits the reaction [Cadmium results in decreased expression of ALDH1A1 protein] (PMID 37506864)
- Cadmium promotes the reaction [ATG5 protein affects the expression of ALDH1A2 protein] (PMID 37506864)
- [Cadmium Chloride results in increased abundance of Cadmium] which results in increased oxidation of ALDH2 protein (PMID 30529385)
- [Cadmium Chloride results in increased abundance of Cadmium] which results in increased expression of ALDH5A1 mRNA (PMID 37236586)
- [Cadmium Chloride results in increased abundance of Cadmium] which results in decreased expression of ALDOA mRNA (PMID 37236586)
- [Cadmium Chloride results in increased abundance of Cadmium] which results in increased expression of ALDOC mRNA (PMID 37236586)
- [Cadmium Chloride results in increased abundance of Cadmium] which results in increased expression of ALG2 mRNA (PMID 28111341, 37236586)
- [Cadmium Chloride results in increased abundance of Cadmium] which results in increased expression of ALG5 mRNA (PMID 37325564)
- [Cadmium Chloride results in increased abundance of Cadmium] which results in increased expression of ALG9 mRNA (PMID 37236586)
- [Cadmium Chloride results in increased abundance of Cadmium] which affects the expression of ALKBH1 mRNA (PMID 37236586)
- [Cadmium Chloride results in increased abundance of Cadmium] which results in increased expression of ALKBH4 mRNA (PMID 37236586)
- [Cadmium Chloride results in increased abundance of Cadmium] which results in decreased expression of ALKBH5 mRNA (PMID 37236586)
- [Cadmium Chloride results in increased abundance of Cadmium] which results in increased expression of ALPK1 mRNA (PMID 37236586)
- [Cadmium Chloride results in increased abundance of Cadmium] which results in increased expression of ALPL mRNA (PMID 37236586, 37325564)
- [Cadmium Chloride results in increased abundance of Cadmium] which results in decreased expression of ALS2CL mRNA (PMID 37236586)
- [Cadmium Chloride results in increased abundance of Cadmium] which results in decreased expression of ALYREF mRNA (PMID 37236586)
- [Cadmium Chloride results in increased abundance of Cadmium] which results in decreased expression of AMD2 mRNA (PMID 37236586)
- [Cadmium Chloride results in increased abundance of Cadmium] which results in increased expression of AMDHD2 mRNA (PMID 37236586)
- [Cadmium Chloride results in increased abundance of Cadmium] which results in decreased expression of AMER2 mRNA (PMID 28111341)
- [Cadmium Chloride results in increased abundance of Cadmium] which results in decreased expression of AMIGO1 mRNA (PMID 37236586)
- [Cadmium Chloride results in increased abundance of Cadmium] which results in increased expression of AMN1 mRNA (PMID 37236586)
- [Cadmium Chloride results in increased abundance of Cadmium] which results in increased expression of AMOT mRNA (PMID 37236586)
- [Cadmium Chloride results in increased abundance of Cadmium] which results in decreased expression of AMPD2 mRNA (PMID 37236586, 37325564)
- [Cadmium Chloride results in increased abundance of Cadmium] which results in increased expression of AMPD3 mRNA (PMID 37325564)
- [Cadmium Chloride results in increased abundance of Cadmium] which results in decreased expression of AMZ1 mRNA (PMID 37325564)
- [Cadmium Chloride results in increased abundance of Cadmium] which affects the expression of ANAPC11 mRNA (PMID 28111341)
- [Cadmium Chloride results in increased abundance of Cadmium] which results in increased expression of ANAPC5 mRNA (PMID 28111341)
- [Cadmium Chloride results in increased abundance of Cadmium] which results in increased expression of ANAPC7 mRNA (PMID 37236586)
- [Cadmium Chloride results in increased abundance of Cadmium] which results in decreased expression of ANG mRNA (PMID 37236586)
- [Cadmium Chloride results in increased abundance of Cadmium] which results in decreased expression of ANGEL2 mRNA (PMID 28111341)
- [Cadmium Chloride results in increased abundance of Cadmium] which results in decreased expression of ANGPTL4 mRNA (PMID 37236586)
- [Cadmium Chloride results in increased abundance of Cadmium] which results in increased expression of ANGPTL4 mRNA (PMID 38382403)
- [Cadmium Chloride results in increased abundance of Cadmium] which affects the expression of ANKIB1 mRNA (PMID 28111341)
- [Cadmium Chloride results in increased abundance of Cadmium] which results in increased expression of ANKRD12 mRNA (PMID 37236586)
- [Cadmium Chloride results in increased abundance of Cadmium] which results in decreased expression of ANKRD13C mRNA (PMID 37236586)
- [Cadmium Chloride results in increased abundance of Cadmium] which results in decreased expression of ANKRD16 mRNA (PMID 37325564)
- [Cadmium Chloride results in increased abundance of Cadmium] which results in decreased expression of ANKRD26 mRNA (PMID 37236586)
- [Cadmium Chloride results in increased abundance of Cadmium] which results in increased expression of ANKRD28 mRNA (PMID 37236586)
- [Cadmium Chloride results in increased abundance of Cadmium] which results in decreased expression of ANKRD29 mRNA (PMID 37236586)
- [Cadmium Chloride results in increased abundance of Cadmium] which results in decreased expression of ANKRD33B mRNA (PMID 37236586)
- [Cadmium Chloride results in increased abundance of Cadmium] which results in decreased expression of ANKRD40 mRNA (PMID 37236586)
- [Cadmium Chloride results in increased abundance of Cadmium] which results in decreased expression of ANKRD52 mRNA (PMID 37236586)
- [Cadmium Chloride results in increased abundance of Cadmium] which results in increased expression of ANKRD54 mRNA (PMID 28111341)
- [Cadmium Chloride results in increased abundance of Cadmium] which results in increased expression of ANKRD9 mRNA (PMID 37325564)
- [Cadmium Chloride results in increased abundance of Cadmium] which affects the expression of ANKS1 mRNA (PMID 28111341)
- [Cadmium Chloride results in increased abundance of Cadmium] which results in increased expression of ANO1 mRNA (PMID 37325564)
- [Cadmium Chloride results in increased abundance of Cadmium] which results in increased expression of ANXA2 mRNA (PMID 37236586)
- [Cadmium Chloride results in increased abundance of Cadmium] which results in increased expression of ANXA3 mRNA (PMID 37236586)
- [Cadmium Chloride results in increased abundance of Cadmium] which results in decreased expression of ANXA6 mRNA (PMID 37236586, 37325564)
- [Cadmium Chloride results in increased abundance of Cadmium] which results in increased expression of ANXA7 mRNA (PMID 37236586)
- [Cadmium co-treated with Dextran Sulfate] results in increased expression of AOC1 protein (PMID 32711312)
- [Cadmium Chloride results in increased abundance of Cadmium] which results in increased expression of AOX1 mRNA (PMID 37236586)
- [Cadmium Chloride results in increased abundance of Cadmium] which results in increased expression of AP2A1 mRNA (PMID 28111341)
- [Cadmium Chloride results in increased abundance of Cadmium] which results in decreased expression of AP2M1 mRNA (PMID 28111341)
- [Cadmium Chloride results in increased abundance of Cadmium] which results in increased expression of AP2M1 mRNA (PMID 37236586)
- [Cadmium Chloride results in increased abundance of Cadmium] which results in decreased expression of AP3M1 mRNA (PMID 37236586)
- [Cadmium Chloride results in increased abundance of Cadmium] which results in increased expression of AP3M2 mRNA (PMID 37236586)
- [Cadmium Chloride results in increased abundance of Cadmium] which results in decreased expression of AP4E1 mRNA (PMID 37236586)
- [Cadmium Chloride results in increased abundance of Cadmium] which results in decreased expression of AP5M1 mRNA (PMID 37236586)
- [Cadmium Chloride results in increased abundance of Cadmium] which results in decreased expression of AP5Z1 mRNA (PMID 37325564)
- [Cadmium Chloride results in increased abundance of Cadmium] which results in decreased expression of APBB2 mRNA (PMID 37236586)
- [Cadmium Chloride results in increased abundance of Cadmium] which results in increased expression of APCS protein (PMID 32935165)
- [Cadmium Chloride results in increased abundance of Cadmium] which results in decreased expression of APEX2 mRNA (PMID 37236586)
- [Cadmium Chloride results in increased abundance of Cadmium] which results in increased expression of APH1A mRNA (PMID 37236586)
- [Cadmium Chloride results in increased abundance of Cadmium] which affects the expression of APH1B mRNA (PMID 37236586)
- [Cadmium Chloride results in increased abundance of Cadmium] which results in increased expression of APH1C mRNA (PMID 37236586)
- [Cadmium Chloride results in increased abundance of Cadmium] which affects the expression of API5 mRNA (PMID 28111341)
- [Cadmium Chloride results in increased abundance of Cadmium] which results in increased expression of APMAP mRNA (PMID 37325564)
- [Cadmium Chloride results in increased abundance of Cadmium] which results in decreased expression of APOA1 protein (PMID 32935165)
- [Cadmium Chloride results in increased abundance of Cadmium] which affects the expression of APOA2 protein (PMID 32935165)
- [Cadmium Chloride results in increased abundance of Cadmium] which results in increased expression of APOA2 mRNA (PMID 37236586)
- [Cadmium Chloride results in increased abundance of Cadmium] which results in increased expression of APOA2 protein (PMID 32935165)
- [Cadmium Chloride results in increased abundance of Cadmium] which results in decreased expression of APOA4 protein (PMID 32935165)
- [Cadmium Chloride results in increased abundance of Cadmium] which results in decreased expression of APOC1 mRNA (PMID 37236586)
- [Cadmium Chloride results in increased abundance of Cadmium] which results in decreased expression of APOC2 mRNA (PMID 37236586)
- [Cadmium Chloride results in increased abundance of Cadmium] which results in decreased expression of APOC2L mRNA (PMID 37236586)
- [Cadmium Chloride results in increased abundance of Cadmium] which affects the expression of APOC3 protein (PMID 32935165)
- [Cadmium Chloride results in increased abundance of Cadmium] which results in increased expression of APOC3 protein (PMID 32935165)
- [Cadmium Chloride results in increased abundance of Cadmium] which affects the expression of APOC4 mRNA (PMID 37236586)
- APOE gene mutant form results in increased susceptibility to Cadmium (PMID 21799275)
- [APOE gene mutant form results in increased susceptibility to Cadmium] which results in increased expression of HSPD1 (PMID 21799275)
- [APOE gene mutant form results in increased susceptibility to Cadmium] which results in increased expression of VCAM1 (PMID 21799275)
- APOE gene polymorphism results in increased susceptibility to [Cadmium Chloride results in increased abundance of Cadmium] (PMID 31626305)
- [Cadmium Chloride results in increased abundance of Cadmium] which affects the expression of APOE mRNA (PMID 37236586)
- [Cadmium Chloride results in increased abundance of Cadmium] which results in increased expression of APOE protein (PMID 32935165)
- [Chloroquine results in increased abundance of Cadmium] which results in increased expression of APOE protein (PMID 32935165)
- [Cadmium Chloride results in increased abundance of Cadmium] which results in increased expression of APOL7A mRNA (PMID 37236586)
- [Cadmium Chloride results in increased abundance of Cadmium] which results in increased expression of APOM mRNA (PMID 37325564)
- [Cadmium Chloride results in increased abundance of Cadmium] which results in decreased expression of APP mRNA (PMID 28111341, 37236586)
- [Cadmium Chloride results in increased abundance of Cadmium] which results in decreased expression of APPL1 mRNA (PMID 37236586)
- [Cadmium Chloride results in increased abundance of Cadmium] which results in increased expression of APTX mRNA (PMID 37236586)
- [Cadmium Chloride results in increased abundance of Cadmium] which results in increased expression of AQP11 mRNA (PMID 37236586)
- Letrozole affects the reaction [Cadmium affects the expression of AQP2 mRNA] (PMID 35236366)
- [Cadmium Chloride results in increased abundance of Cadmium] which results in increased expression of AQP7 mRNA (PMID 38382403)
- [Cadmium Chloride results in increased abundance of Cadmium] which results in increased expression of ARAF mRNA (PMID 37236586)
- [Cadmium Chloride results in increased abundance of Cadmium] which results in increased expression of ARAP1 mRNA (PMID 37236586)
- [Cadmium Chloride results in increased abundance of Cadmium] which results in decreased expression of ARAP3 mRNA (PMID 37325564)
- [Cadmium Chloride results in increased abundance of Cadmium] which results in increased expression of ARB2A mRNA (PMID 37236586)
- [Cadmium Chloride results in increased abundance of Cadmium] which affects the expression of ARC mRNA (PMID 28111341)
- [Cadmium Chloride results in increased abundance of Cadmium] which results in increased expression of ARF5 mRNA (PMID 37236586)
- [Cadmium Chloride results in increased abundance of Cadmium] which results in decreased expression of ARFIP1 mRNA (PMID 37236586)
- [Cadmium Chloride results in increased abundance of Cadmium] which results in decreased expression of ARG1 mRNA (PMID 32917723)
- Letrozole affects the reaction [Cadmium affects the expression of ARG2 mRNA] (PMID 35236366)
- [Cadmium Chloride results in increased abundance of Cadmium] which results in decreased expression of ARHGAP1 mRNA (PMID 37236586)
- [Cadmium Chloride results in increased abundance of Cadmium] which results in increased expression of ARHGAP12 mRNA (PMID 37236586)
- [Cadmium Chloride results in increased abundance of Cadmium] which results in increased expression of ARHGAP17 mRNA (PMID 37236586)
- [Cadmium Chloride results in increased abundance of Cadmium] which results in increased expression of ARHGAP19 mRNA (PMID 37236586)
- [Tetradecanoylphorbol Acetate co-treated with [Cadmium Chloride results in increased abundance of Cadmium]] affects the expression of ARHGAP20 mRNA (PMID 31904401)
- [Cadmium Chloride results in increased abundance of Cadmium] which results in decreased expression of ARHGAP22 mRNA (PMID 37236586)
- [Cadmium Chloride results in increased abundance of Cadmium] which results in decreased expression of ARHGAP23 mRNA (PMID 37236586)
- [Cadmium Chloride results in increased abundance of Cadmium] which results in increased expression of ARHGAP23 mRNA (PMID 28111341)
- [Cadmium Chloride results in increased abundance of Cadmium] which results in decreased expression of ARHGAP27 mRNA (PMID 37236586)
- [Cadmium Chloride results in increased abundance of Cadmium] which results in increased expression of ARHGAP44 mRNA (PMID 37236586)
- [Cadmium Chloride results in increased abundance of Cadmium] which results in decreased expression of ARHGAP5 mRNA (PMID 37236586)
- [Cadmium Chloride results in increased abundance of Cadmium] which results in increased expression of ARHGEF10L mRNA (PMID 37236586)
- [Cadmium Chloride results in increased abundance of Cadmium] which results in decreased expression of ARHGEF18 mRNA (PMID 37236586)
- [Cadmium Chloride results in increased abundance of Cadmium] which results in decreased expression of ARHGEF19 mRNA (PMID 37236586)
- [Cadmium Chloride results in increased abundance of Cadmium] which results in decreased expression of ARHGEF25 mRNA (PMID 37325564)
- [Cadmium Chloride results in increased abundance of Cadmium] which affects the expression of ARHGEF3 mRNA (PMID 37236586)
- [Cadmium Chloride results in increased abundance of Cadmium] which results in increased expression of ARHGEF33 mRNA (PMID 28111341)
- [Cadmium Chloride results in increased abundance of Cadmium] which results in decreased expression of ARHGEF40 mRNA (PMID 37325564)
- [Cadmium Chloride results in increased abundance of Cadmium] which results in increased expression of ARHGEF40 mRNA (PMID 28111341)
- [Cadmium Chloride results in increased abundance of Cadmium] which results in increased expression of ARID1A mRNA (PMID 37236586)
- [Cadmium Chloride results in increased abundance of Cadmium] which results in decreased expression of ARID1B mRNA (PMID 37236586)
- [Cadmium Chloride results in increased abundance of Cadmium] which results in decreased expression of ARID4A mRNA (PMID 37236586)
- [Cadmium Chloride results in increased abundance of Cadmium] which results in increased expression of ARID5A mRNA (PMID 28111341)
- [Cadmium Chloride results in increased abundance of Cadmium] which results in decreased expression of ARID5B mRNA (PMID 37236586)
- [Cadmium Chloride results in increased abundance of Cadmium] which results in decreased expression of ARK2N mRNA (PMID 37236586)
- [Cadmium Chloride results in increased abundance of Cadmium] which results in increased expression of ARL13B mRNA (PMID 37236586)
- [Cadmium Chloride results in increased abundance of Cadmium] which results in decreased expression of ARL14EP mRNA (PMID 37236586)
- [Cadmium Chloride results in increased abundance of Cadmium] which results in decreased expression of ARL15 mRNA (PMID 37236586)
- [Cadmium Chloride results in increased abundance of Cadmium] which results in decreased expression of ARL4A mRNA (PMID 37236586)
- [Cadmium Chloride results in increased abundance of Cadmium] which results in increased expression of ARL4A mRNA (PMID 37325564)
- [Cadmium Chloride results in increased abundance of Cadmium] which results in decreased expression of ARL4D mRNA (PMID 37236586)
- [Cadmium Chloride results in increased abundance of Cadmium] which affects the expression of ARL6IP4 mRNA (PMID 37236586)
- [Cadmium Chloride results in increased abundance of Cadmium] which results in decreased expression of ARL8B mRNA (PMID 37236586)
- [Cadmium Chloride results in increased abundance of Cadmium] which results in increased expression of ARL8B mRNA (PMID 37325564)
- [Cadmium Chloride results in increased abundance of Cadmium] which results in decreased expression of ARMC6 mRNA (PMID 37325564)
- [Cadmium Chloride results in increased abundance of Cadmium] which results in decreased expression of ARMC9 mRNA (PMID 37236586)
